Relations of Homo sapiens AQP1 in PhosphoSitePlus, through Pathway Commons

AQP1 has its phosphorylation controlled by PRKCA [PMID 17522053, 22334691].